Target: USP35
Organism: Homo sapiens
Identifier: Q9P2H5
Protein name: Ubiquitin carboxyl-terminal hydrolase 35

Regulation collected from pathway and interaction resources:
1. FOXP3 (Forkhead box protein P3) regulates transcription of USP35 [HTRIdb; PMID 20554955]
2. hsa-miR-140-3p targets the mRNA of USP35 [miRTarBase; PMID 34131114]
3. hsa-miR-26a-5p targets the mRNA of USP35 [miRTarBase; PMID 34131114]
4. Phosphorylation at Ser613 by AKT1 [PhosphoSite]

Intercellular roles and location: intracellular